Possible Homo sapiens genes, matched automatically to the figure's text: EGF, CDC42, RHO, JUN, PAX2, CAD, ITGA8

Caption: Mitogen-activated protein kinase (MAPK) cascades in activated, myofibroblast-like hepatic stellate cells (HSC/MFs). Pathways activated by major extracellular peptide ligands active on HSC/MFs or following oxidative stress and reactive oxygen species (ROS) generation.
Paper: ERK Pathway in Activated, Myofibroblast-Like, Hepatic Stellate Cells: A Critical Signaling Crossroad Sustaining Liver Fibrosis. Beatrice Foglia, et al. Int J Mol Sci. 2019 Jun;20(11):2700. PMC6600376, Figure 2
Pathway figure: Mitogen-activated protein kinase (MAPK) cascades in activated, myofibroblast-like hepatic stellate cells (HSC/MFs)
